a 7-methyl-3-oxooctanoyl-[acp] (cpd48544) in ModelSEED biochemistry

formula C23H40N3O10PR2S, charge 0; SMILES *[NH2+][C@@H](COP(=O)([O-])OCC(C)(C)[C@@H](O)C(=O)NCCC(=O)NCCSC(=O)CC(=O)CCCC(C)C)C(*)=O

Synonyms: a 7-methyl-3-oxooctanoyl-[acyl-carrier-protein]

MetaCyc 7-Methyl-3-Oxooctanoyl-ACP

Formed in:
- Malonyl-acyl-carrierprotein- + a 5-methylhexanoyl-[acp] <=> CO2 + ACP + a 7-methyl-3-oxooctanoyl-[acp] (rxn57789)
- NADP + a (3R)-3-hydroxy-7-methyloctanoyl-[acp] <=> NADPH + H+ + a 7-methyl-3-oxooctanoyl-[acp] (rxn58074)
Consumed in:
- Glycerone-phosphate + a 7-methyl-3-oxooctanoyl-[acp] <=> ACP + 2-oxo-3-(phosphooxy)propyl 7-methyl-3-oxooctanoate (rxn58083)